MNXR203929: reaction in the MetaNetX namespace

Reaction: (2S)-2-isopropyl-3-oxosuccinate (MNXM1602) [side 1] + 2 Na(+) (MNXM27) [side 1] = (2S)-2-isopropyl-3-oxosuccinate (MNXM1602) [side 2] + 2 Na(+) (MNXM27) [side 2]
Mass and charge balanced. Transport between compartments.

The same reaction in each source database:
- VMH 3DHCHOLt2: 2 Sodium [extracellular] + 3-Dehydrocholate [extracellular] => 2 Sodium [cytosol] + 3-Dehydrocholate [cytosol]
